Effect of Antibodies on Endothelium
Effect of Antibodies on Endothelium. X. Zhang, et al. Am J Transplant. ;9(11):2459-2465. PMC4412741, Figure 2

Ligation of HLA molecules by low titers of anti-HLA antibodies activates Rho and Rho kinase and stimulates phosphorylation of Src and focal adhesion kinase (FAK) followed by downstream activation of the mammalian target of rapamycin complex 2 (mTORC2) pathway culminating in increased expression of cell survival proteins. The binding of anti-Gal antibodies to the endothelium of the graft induces expression of the cytoprotective proteins A20, HO and nitric oxide and the survival proteins Bcl-2 and Bcl-xL. Anti-Gal antibodies also promote graft survival by upregulating expression of heparin sulfate proteoglycan (HSPG) and the complement regulatory proteins decay accelerating actor (DAF), complement receptor-related protein (Crry) and CD59 in the graft endothelium.

Text mining of the figure suggests these Homo sapiens genes: CD59, GAL, RHO, SRC, RICTOR, MTOR
